Pathway: thiamine diphosphate biosynthesis
Organism: Clostridium perfringens (strain SM101 / Type A)

Class: Cofactor biosynthesis

Member: Phosphomethylpyrimidine synthase, gene thiC (CPR_0668), UniProt Q0SV55, EC 4.1.99.17
  5-amino-1-(5-phospho-beta-D-ribosyl)imidazole + S-adenosyl-L-methionine = 4-amino-2-methyl-5-(phosphooxymethyl)pyrimidine + CO + 5'-deoxyadenosine + formate + L-methionine + 3 H(+) [RHEA:24840]
  Cofactors: [4Fe-4S] cluster
  Function: Catalyzes the synthesis of the hydroxymethylpyrimidine phosphate (HMP-P) moiety of thiamine from aminoimidazole ribotide (AIR) in a radical S-adenosyl-L-methionine (SAM)-dependent reaction.
  Evidence for the pathway: by sequence model
Member: Thiazole synthase, gene thiG (CPR_1571), UniProt Q0SSM0, EC 2.8.1.10
  [ThiS sulfur-carrier protein]-C-terminal-Gly-aminoethanethioate + 2-iminoacetate + 1-deoxy-D-xylulose 5-phosphate = [ThiS sulfur-carrier protein]-C-terminal Gly-Gly + 2-[(2R,5Z)-2-carboxy-4-methylthiazol-5(2H)-ylidene]ethyl phosphate + 2 H2O + H(+) [RHEA:26297]
  Location: Cytoplasm
  Evidence for the pathway: by sequence model
Member: Probable tRNA sulfurtransferase, gene thiI (CPR_1402), UniProt Q0ST36, EC 2.8.1.4
  [ThiI sulfur-carrier protein]-S-sulfanyl-L-cysteine + a uridine in tRNA + 2 reduced [2Fe-2S]-[ferredoxin] + ATP + H(+) = [ThiI sulfur-carrier protein]-L-cysteine + a 4-thiouridine in tRNA + 2 oxidized [2Fe-2S]-[ferredoxin] + AMP + diphosphate [RHEA:24176]
  [ThiS sulfur-carrier protein]-C-terminal Gly-Gly-AMP + S-sulfanyl-L-cysteinyl-[cysteine desulfurase] + AH2 = [ThiS sulfur-carrier protein]-C-terminal-Gly-aminoethanethioate + L-cysteinyl-[cysteine desulfurase] + A + AMP + 2 H(+) [RHEA:43340]
  Location: Cytoplasm
  Function: Catalyzes the ATP-dependent transfer of a sulfur to tRNA to produce 4-thiouridine in position 8 of tRNAs, which functions as a near-UV photosensor. Also catalyzes the transfer of sulfur to the sulfur carrier protein ThiS, forming ThiS-thiocarboxylate. This is a step in the synthesis of thiazole, in the thiamine biosynthesis pathway. The sulfur is donated as persulfide by IscS.
  Evidence for the pathway: by sequence model

Sub-pathway: 4-methyl-5-(2-phosphoethyl)-thiazole from 5-(2-hydroxyethyl)-4-methylthiazole
Step 1 of 1: Hydroxyethylthiazole kinase, gene thiM (CPR_1337), UniProt Q0STA0, EC 2.7.1.50
  5-(2-hydroxyethyl)-4-methylthiazole + ATP = 4-methyl-5-(2-phosphooxyethyl)-thiazole + ADP + H(+) [RHEA:24212]
  Cofactors: Mg(2+)
  Evidence for the pathway: by sequence model

Sub-pathway: thiamine phosphate from 4-amino-2-methyl-5-diphosphomethylpyrimidine and 4-methyl-5-(2-phosphoethyl)-thiazole
Step 1 of 1: Thiamine-phosphate synthase, gene thiE (CPR_1336), UniProt Q0STA1, EC 2.5.1.3
  2-[(2R,5Z)-2-carboxy-4-methylthiazol-5(2H)-ylidene]ethyl phosphate + 4-amino-2-methyl-5-(diphosphooxymethyl)pyrimidine + 2 H(+) = thiamine phosphate + CO2 + diphosphate [RHEA:47844]
  2-(2-carboxy-4-methylthiazol-5-yl)ethyl phosphate + 4-amino-2-methyl-5-(diphosphooxymethyl)pyrimidine + 2 H(+) = thiamine phosphate + CO2 + diphosphate [RHEA:47848]
  4-methyl-5-(2-phosphooxyethyl)-thiazole + 4-amino-2-methyl-5-(diphosphooxymethyl)pyrimidine + H(+) = thiamine phosphate + diphosphate [RHEA:22328]
  Cofactors: Mg(2+)
  Function: Condenses 4-methyl-5-(beta-hydroxyethyl)thiazole monophosphate (THZ-P) and 2-methyl-4-amino-5-hydroxymethyl pyrimidine pyrophosphate (HMP-PP) to form thiamine monophosphate (TMP).
  Evidence for the pathway: by sequence model
